Organism: Homo sapiens

Regulation collected from pathway and interaction resources:
- Signalling regulators without a cited paper, each activates [this gene product]: SUMF1 [Wang]
- FOXP3 (Forkhead box protein P3) regulates transcription of [this gene product] [HTRIdb; PMID 20554955]

Intercellular roles and location: ecm, intracellular, transmembrane

Target: ARSG
Identifier: Q96EG1
Protein name: Arylsulfatase G